Reaction: PMF [side 1] + L-cysteate [side 1] = PMF [side 2] + L-cysteate [side 2]
Mass and charge balanced. Transport between compartments.

The same reaction in each source database:
- ModelSEED: H+ [outside] + L-Cysteate [outside] = H+ [inside] + L-Cysteate [inside]

Names: L-Cysteate transport via proton symport

Source identifiers: ModelSEED rxn12602
MetaNetX MNXR124424
